# HspR regulon

Organism: Mycobacterium leprae TN
Source: RegPrecise 3
Regulator type: Transcription factor
Regulation mode: repressor
Size: 5 genes in 2 operons
Method: comparative genomics reconstruction; positions are relative to the first gene's start codon

Regulated operons:
Operon dnaK-grpE-dnaJ-hspR
  Site: TTGAGTTAAGTTCACTCAG at -70 (score 4.8)
  dnaK (ML2496): Chaperone protein DnaK
  grpE (ML2495): Heat shock protein GrpE
  dnaJ (ML2494): Chaperone protein DnaJ
  hspR (ML2493): Heat shock response transcriptional regulator HspR, MerR family
Operon clpB
  Site: TTGAGTGGAACAGACTTAA at -80 (score 5.3)
  clpB (ML2490): ATP-dependent chaperone ClpB

Biological process: Heat shock response
Effector: Heat shock
Regulator family: MerR
Regulator locus tag: ML2493
Regulog: HspR - Mycobacteriaceae
